Organism: Homo sapiens
Location: Cell membrane; Cytoplasm; Peripheral membrane protein; cytosol
General function: Involved in GTPase activator activity
Specific function: Ca(2+)-dependent Ras GTPase-activating protein, that switches off the Ras-MAPK pathway following a stimulus that elevates intracellular calcium. Functions as an adaptor for Cdc42 and Rac1 during FcR-mediated phagocytosis
Domains: C2 (PF00168), BTK (PF00779), RasGAP; (PF00616)

## Associated metabolites
Calcium

## Gene Ontology
Component: cell part; intracellular
Function: gtpase activator activity; enzyme activator activity; enzyme regulator activity
Process: signaling pathway; signaling; intracellular signaling pathway; regulation of biological process; biological regulation; regulation of cell communication; regulation of signal transduction; regulation of small gtpase mediated signal transduction; regulation of cellular process; signal transduction

## References
PMID 15489334, PMID 12853948, PMID 9628581, PMID 11448776

Protein: Ras GTPase-activating protein 4 (gene RASA4, UniProt O43374, HMDBP07962, locus 7q22); also called Calcium-promoted Ras inactivator, Ras p21 protein activator 4, RasGAP-activating-like protein 2